Efs (MGI:MGI:105311)
Organism: Mus musculus
Type: Gene Ontology causal activity model

Annotated activities:
- Efs has SH3 domain binding [PMID 9126384]